JTE 907
Homo sapiens, Comparative Toxicogenomics Database, MeSH C422645

JTE 907 results in decreased expression of protein:
- ACTA2 (PMID 31991773)

Interactions in context:
- [AM 281 co-treated with JTE 907] results in decreased expression of ACTA2 protein (PMID 31991773)
- JTE 907 inhibits the reaction [(3R)-((2,3-dihydro-5-methyl-3-((4-morpholinyl)methyl)pyrrolo-(1,2,3-de)-1,4-benzoxazin-6-yl)(1-naphthalenyl))methanone analog results in decreased expression of ACTA2 protein] (PMID 31991773)
- JTE 907 inhibits the reaction [(3R)-((2,3-dihydro-5-methyl-3-((4-morpholinyl)methyl)pyrrolo-(1,2,3-de)-1,4-benzoxazin-6-yl)(1-naphthalenyl))methanone inhibits the reaction [IL1B protein results in increased activity of ADAMTS4 protein]] (PMID 27082728)
- JTE 907 inhibits the reaction [(3R)-((2,3-dihydro-5-methyl-3-((4-morpholinyl)methyl)pyrrolo-(1,2,3-de)-1,4-benzoxazin-6-yl)(1-naphthalenyl))methanone results in decreased activity of ADAMTS4 protein] (PMID 27082728)
- JTE 907 promotes the reaction [SDC1 protein inhibits the reaction [(3R)-((2,3-dihydro-5-methyl-3-((4-morpholinyl)methyl)pyrrolo-(1,2,3-de)-1,4-benzoxazin-6-yl)(1-naphthalenyl))methanone inhibits the reaction [IL1B protein results in increased activity of ADAMTS4 protein]]] (PMID 27082728)
- JTE 907 promotes the reaction [SDC1 protein inhibits the reaction [(3R)-((2,3-dihydro-5-methyl-3-((4-morpholinyl)methyl)pyrrolo-(1,2,3-de)-1,4-benzoxazin-6-yl)(1-naphthalenyl))methanone results in decreased activity of ADAMTS4 protein]] (PMID 27082728)
- JTE 907 inhibits the reaction [anandamide results in increased phosphorylation of and results in increased activity of MAPK1 protein] (PMID 19477951)
- JTE 907 inhibits the reaction [anandamide results in increased phosphorylation of and results in increased activity of MAPK3 protein] (PMID 19477951)
- JTE 907 inhibits the reaction [(3R)-((2,3-dihydro-5-methyl-3-((4-morpholinyl)methyl)pyrrolo-(1,2,3-de)-1,4-benzoxazin-6-yl)(1-naphthalenyl))methanone analog results in decreased expression of MMP2 protein] (PMID 31991773)
- JTE 907 inhibits the reaction [(3R)-((2,3-dihydro-5-methyl-3-((4-morpholinyl)methyl)pyrrolo-(1,2,3-de)-1,4-benzoxazin-6-yl)(1-naphthalenyl))methanone results in decreased expression of SDC1 protein] (PMID 27082728)

Effects on cell and tissue processes:
- JTE 907 results in decreased cell migration, in Prostate, Cell Line, Tumor (PMID 31991773)
